MNXR119471: aryl sulfotransferase

Reaction: adenosine 3',5'-bisphosphate (MNXM1103458) + (S)-equol 4'-sulfate (MNXM148577) + H(+) (MNXM1) = 3'-phosphoadenylyl sulfate (MNXM1104555) + equol (MNXM737658)
Mass and charge balanced.
Compounds:
- adenosine 3',5'-bisphosphate (MNXM1103458; chebi:58343), C10H11N5O10P2, charge -4, SMILES NC1=NC=NC2=C1N=CN2[C@@H]1O[C@H](COP(=O)([O-])[O-])[C@@H](OP(=O)([O-])[O-])[C@H]1O
- (S)-equol 4'-sulfate (MNXM148577; metacycM:CPD-16825), C15H13O6S, charge -1, SMILES O=S(=O)([O-])OC1=CC=C([C@H]2COC3=CC(O)=CC=C3C2)C=C1
- H(+) (MNXM1; mnx:PROTON), H, charge 1, SMILES [H+]
- 3'-phosphoadenylyl sulfate (MNXM1104555; chebi:58339), C10H11N5O13P2S, charge -4, SMILES NC1=NC=NC2=C1N=CN2[C@@H]1O[C@H](COP(=O)([O-])OS(=O)(=O)[O-])[C@@H](OP(=O)([O-])[O-])[C@H]1O
- equol (MNXM737658; chebi:34741), C15H14O3, charge 0, SMILES OC1=CC=C([C@H]2COC3=CC(O)=CC=C3C2)C=C1
EC numbers: 2.8.2.1 (aryl sulfotransferase)

The same reaction in each source database:
- MetaCyc RXN-15589: 3'-phosphoadenylyl-sulfate + (S)-equol => adenosine 3',5'-bisphosphate + (S)-equol 4'-sulfate + H+
- ModelSEED rxn41500: 3-phosphoadenylylsulfate + Equol = Adenosine 3-5-bisphosphate + H+ + (S)-equol 4'-sulfate
